Porcn (MGI:MGI:1890212)
GO-CAM causal activity model. Organism: Mus musculus.

Annotated activities:
- Porcn acts causally upstream of or within glycoprotein metabolic process [PMID 10866835]
- Porcn has protein binding; input Wnt1 [PMID 10866835]
- Porcn has protein binding; input Wnt7a [PMID 10866835]
- Porcn has protein binding; input Wnt6 [PMID 10866835]
- Porcn has protein binding; input Wnt7b [PMID 10866835]
- Porcn has protein binding; input Wnt3a [PMID 10866835]
- Porcn has protein binding; input Wnt5b [PMID 10866835]
- Porcn has protein binding; input Wnt5a [PMID 10866835]
- Porcn has protein binding; input Wnt3 [PMID 10866835]
- Porcn has protein binding; input Wnt4 [PMID 10866835]
Other statements:
- Porcn (located in endoplasmic reticulum membrane) [PMID 10866835]
- Porcn (part of AMPA glutamate receptor complex) [PMID 22632720]